Pathway figure: Autophagy-mediated regulation of macrophages and its applications for cancer
Paper: Autophagy-mediated regulation of macrophages and its applications for cancer. Peiwen Chen, et al. Autophagy. 2014 Feb;10(2):192-200. PMC5396097
Candidate Homo sapiens genes, from OCR of the figure and alias matching: MTOR, ATG13, ULK1, PI3, PIK3R4, UVRAG, SH3GLB1, BECN1, ATG14, AMBRA1

Caption: Figure 1. Schematic diagram summarizing the regulation of autophagy in mammalian cells. Following stimulation by growth factors, such as IGF1, MTOR is activated, whereas this pathway is inhibited upon stress conditions, such as starvation. MTOR inhibition is required to activate the ULK complex, since MTOR is able to induce the phosphorylation of ATG13, leading to reduction of ULK1 activity. By sensing the activation of the ULK complex, the BECN1 complex is activated leading to the nucleation of a phagophore. By means of 2 ubiquitin-like conjugation systems, generating ATG12–ATG5 and LC3-II, the membrane is elongated to form a double-membraned vesicle, the autophagosome. Finally, the autophagosome fuses with the lysosome, forming an autolysosome, where the cargo is digested by lysosomal enzymes and the degraded material released into the cytoplasm for recycling by the cell.
